Benzoxazinoid biosynthesis in Corynebacterium striatum
Subsystem of iCstr1197FB23 (BioModels MODEL2304270003), a genome-scale metabolic model of Corynebacterium striatum. It holds 1 reaction and 2 genes.

- C'-(3-Indolyl)-glycerol 3-phosphate => Glyceraldehyde 3-phosphate + Indole in the default. Tryptophan synthase (indoleglycerol phosphate) (EC 4.1.2.8, 4.2.1.20), encoded by I6J27_03415 or (I6J27_03410 and I6J27_03415). Rhea 14081, 14082; KEGG R02340; MetaNetX MNXR99889.